Subunit: SUMO1
Organism: Homo sapiens

Complexes listed under this subunit:
- SUMO1, TDG [PDB; PDB:1wyw]
- SUMO1, DAXX [PDB; PDB:2kqs]
- PIAS2, SUMO1 [PDB; PDB:2asq]
- RANBP2, SUMO1 [PDB; PDB:2las]
- SUMO1, CREBBP [PDB; PDB:2n1a]
- RANGAP1, SUMO1, SENP2 [PDB; PDB:2io2]
- RANGAP1, SUMO1, SENP1 [PDB; PDB:2iy0]
- SUMO1, UBE2I [PDB; PDB:2pe6, PDB:8odr]
- SUMO1, SENP5 [PDB; PDB:9gnv, PDB:9gnx]
- SUMO1 x2, SENP1 x2 [PDB; PDB:2iy1, PDB:2g4d]
- SUMO1 x12, SENP2 x12 [PDB; PDB:1tgz, PDB:5aek]
- SUMO1 x3, DPP8 x3 [PDB; PDB:6trw, PDB:6eop, PDB:6eot]
- SUMO1-SYT7 complex: SYT7, SUMO1 [CORUM; PMID 21266332]
- RANGAP1, RANBP2, SUMO1, UBE2I [PDB; PDB:3uip, PDB:1z5s]
- Junb-Sumo1 complex: JUNB, SUMO1 [Compleat; PMID 10788439]
- XPO1, RANGAP1, RANBP2, RAN x2, SUMO1, UBE2I [PDB; PDB:9b62]
- ZNF198-SUMO1 complex: SUMO1, ZMYM2 [CORUM, Compleat; PMID 17027752]
- PIAS1-SUMO1-UBC9 complex: PIAS1, SUMO1, UBE2I [CORUM; PMID 24174529]
- SUMO1 x2 [PDB; PDB:6v7r, PDB:6v7p, PDB:4wjq, PDB:6uyx, PDB:4wjp, PDB:6v7q, PDB:6uyz, PDB:3rzw]
- PML x2, SUMO1 x2 [PDB; PDB:6uyo, PDB:8dji, PDB:4wjo, PDB:6uyv, PDB:6uyr, PDB:6uys, PDB:6uyp, PDB:4wjn]
- TCF4-CTNNB1-SUMO1-EP300-HADAC6 complex: TCF4, CTNNB1, SUMO1, EP300, HDAC6 [CORUM, Compleat; PMID 15782138]
- SUMO1-SUA1-UBA2 complex: SUMO1 x2, SAE1 x2, UBA2 x2 [CORUM, Compleat, PDB; PMID 9920803; PDB:1y8r, PDB:6xoi, PDB:6xoh, PDB:3kyc, PDB:3kyd, PDB:6xog]
- TGF-Ncore: CTDSP2, HGS, XPO1, AXIN1, SMAD6, FOXH1, PPP1R15A, PIAS1, ZFYVE9, CTDNEP1, ESR1, NR3C1, EIF4E, SKI, SKIL, PML, CTNNB1, NUP214, PPM1A, PPP1CC, NUP153, PPP1CA, SUMO1, DAB2, ROR2, BAMBI, MAP3K1, TGIF1, RNF111, PIAS4, SNIP1, KAT2A, SIRT1, ITCH, NEDD4L, CTDSP1, WWP1, HIPK2, SMURF2, SMURF1, DAXX, FBXW11, TRIM33, UCHL5, PIAS3 [Compleat]